Complex: High-throughput cluster 167
Organism: Saccharomyces cerevisiae S288C
Source: YHTP2008, clusters from affinity purification and mass spectrometry

Subunits:
1. FAP1
2. FPR1
3. YIL161W